Pdzrn3 (PDZ domain containing RING finger 3)
Mus musculus, PhosphoSitePlus regulatory sites

Protein type: EC 6.3.2.-; Ligase; UBIQUITIN LIGASE; Ubiquitin conjugating system; Ubiquitin ligase
UniProt: Q69ZS0

Modified sites with a known effect (3):
- T955 phosphorylation: REERSGLtTDDDAMS | function: protein degradation | process: cell motility, inhibited | PMID 34135125
- T956 phosphorylation: EERSGLTtDDDAMSE | function: protein degradation | process: cell motility, inhibited | PMID 34135125
- S962 phosphorylation: TTDDDAMsEMKMGRY | function: protein degradation | process: cell motility, inhibited | PMID 34135125
